CSF2RB: innate immunity interactions
Curated in InnateDB. Organism: Homo sapiens.

LCP1 physically associates with CSF2RB (physical association). anti bait coimmunoprecipitation, eosinophil, PMID 21525390
LCP1, PRKCB, CSF2RA, CSF2RB, PXN and CFL1 physically associate (physical association). anti bait coimmunoprecipitation, eosinophil, PMID 21525390